eurocristatine biosynthetic gene cluster (FunBGCs FBGC00733)

Organism: Aspergillus cristatus GZAAS20.1005

Genes, in cluster order
- AcrP450 (SI65_05055; ODM20069.1): cytochrome P450 monooxygenase AcrP450
- AcrNRPS (SI65_05056; ODM20070.1): nonribosomal peptide synthetase AcrNRPS

References: PMID 38687842